4-isopropylcyclohexenecarbaldehyde (cpd23440) in ModelSEED biochemistry

formula C10H16O, charge 0, mass 152.0; SMILES CC(C)C1CC=C(C=O)CC1; InChIKey AEVLWICMAHGAMS-UHFFFAOYSA-N

Synonyms: phellandral

MetaCyc CPD-12467

Formed in:
- NADP + L-Menthol <=> NADPH + 3 H+ + 4-isopropylcyclohexenecarbaldehyde (rxn35699, EC 1.1.1.71)
- NAD + L-Menthol <=> NADH + 3 H+ + 4-isopropylcyclohexenecarbaldehyde (rxn35700, EC 1.1.1.71)
- NADP + (1S,2S,4S)-Dihydrocarveol => NADPH + H+ + 4-isopropylcyclohexenecarbaldehyde (rxn35752, EC 1.1.1.71)
- NAD + (1S,2S,4S)-Dihydrocarveol => NADH + H+ + 4-isopropylcyclohexenecarbaldehyde (rxn35753, EC 1.1.1.71)
- NADP + (1R,2R,4R)-Dihydrocarveol => NADPH + H+ + 4-isopropylcyclohexenecarbaldehyde (rxn35762, EC 1.1.1.71)
- NAD + (1R,2R,4R)-Dihydrocarveol => NADH + H+ + 4-isopropylcyclohexenecarbaldehyde (rxn35763, EC 1.1.1.71)
- NADP + (1S,2S,4R)-Iso-dihydrocarveol => NADPH + H+ + 4-isopropylcyclohexenecarbaldehyde (rxn35772, EC 1.1.1.71)
- NAD + (1S,2S,4R)-Iso-dihydrocarveol => NADH + H+ + 4-isopropylcyclohexenecarbaldehyde (rxn35773, EC 1.1.1.71)
- NADP + (1R,2S,4R)-Neo-dihydrocarveol => NADPH + H+ + 4-isopropylcyclohexenecarbaldehyde (rxn35782, EC 1.1.1.71)
- NAD + (1R,2S,4R)-Neo-dihydrocarveol => NADH + H+ + 4-isopropylcyclohexenecarbaldehyde (rxn35783, EC 1.1.1.71)
- NADP + (1S,2R,4R)-Neoiso-dihydrocarveol => NADPH + H+ + 4-isopropylcyclohexenecarbaldehyde (rxn35792, EC 1.1.1.71)
- NAD + (1S,2R,4R)-Neoiso-dihydrocarveol => NADH + H+ + 4-isopropylcyclohexenecarbaldehyde (rxn35793, EC 1.1.1.71)
- NADP + (1R,2R,4S)-Iso-dihydrocarveol => NADPH + H+ + 4-isopropylcyclohexenecarbaldehyde (rxn35802, EC 1.1.1.71)
- NAD + (1R,2R,4S)-Iso-dihydrocarveol => NADH + H+ + 4-isopropylcyclohexenecarbaldehyde (rxn35803, EC 1.1.1.71)
- NADP + (1R,2S,4S)- Neoiso-dihydrocarveol => NADPH + H+ + 4-isopropylcyclohexenecarbaldehyde (rxn35812, EC 1.1.1.71)
- NAD + (1R,2S,4S)- Neoiso-dihydrocarveol => NADH + H+ + 4-isopropylcyclohexenecarbaldehyde (rxn35813, EC 1.1.1.71)
- NADP + (1S,2R,4S)-Neo-dihydrocarveol => NADPH + H+ + 4-isopropylcyclohexenecarbaldehyde (rxn35822, EC 1.1.1.71)
- NAD + (1S,2R,4S)-Neo-dihydrocarveol => NADH + H+ + 4-isopropylcyclohexenecarbaldehyde (rxn35823, EC 1.1.1.71)
- NADP + H+ + (4R,6R)-cis-Carveol <=> NADPH + 4-isopropylcyclohexenecarbaldehyde (rxn35832, EC 1.1.1.71)
- NAD + H+ + (4R,6R)-cis-Carveol <=> NADH + 4-isopropylcyclohexenecarbaldehyde (rxn35833, EC 1.1.1.71)
- NADP + H+ + (-)-trans-Carveol <=> NADPH + 4-isopropylcyclohexenecarbaldehyde (rxn35842, EC 1.1.1.71)
- NAD + H+ + (-)-trans-Carveol <=> NADH + 4-isopropylcyclohexenecarbaldehyde (rxn35843, EC 1.1.1.71)
- NADP + H+ + (4S,6S)-cis-Carveol <=> NADPH + 4-isopropylcyclohexenecarbaldehyde (rxn35852, EC 1.1.1.71)
- NAD + H+ + (4S,6S)-cis-Carveol <=> NADH + 4-isopropylcyclohexenecarbaldehyde (rxn35853, EC 1.1.1.71)
- NADP + beta-Citronellol => NADPH + 3 H+ + 4-isopropylcyclohexenecarbaldehyde (rxn35866, EC 1.1.1.71)
- NAD + beta-Citronellol => NADH + 3 H+ + 4-isopropylcyclohexenecarbaldehyde (rxn35867, EC 1.1.1.71)
- NADP + (+)-Thujan-3-ol <=> NADPH + H+ + 4-isopropylcyclohexenecarbaldehyde (rxn35868, EC 1.1.1.71)
- NAD + (+)-Thujan-3-ol <=> NADH + H+ + 4-isopropylcyclohexenecarbaldehyde (rxn35869, EC 1.1.1.71)
- NADP + (R)-(+)-alpha-Terpineol <=> NADPH + H+ + 4-isopropylcyclohexenecarbaldehyde (rxn35870, EC 1.1.1.71)
- NAD + (R)-(+)-alpha-Terpineol <=> NADH + H+ + 4-isopropylcyclohexenecarbaldehyde (rxn35871, EC 1.1.1.71)
- NADP + (-)-thujan-3-ol <=> NADPH + H+ + 4-isopropylcyclohexenecarbaldehyde (rxn35872, EC 1.1.1.71)
- NAD + (-)-thujan-3-ol <=> NADH + H+ + 4-isopropylcyclohexenecarbaldehyde (rxn35873, EC 1.1.1.71)
- NADP + (+)-Neomenthol <=> NADPH + 3 H+ + 4-isopropylcyclohexenecarbaldehyde (rxn35876, EC 1.1.1.71)
- NAD + (+)-Neomenthol <=> NADH + 3 H+ + 4-isopropylcyclohexenecarbaldehyde (rxn35877, EC 1.1.1.71)
- NADP + H+ + (+)-trans-Carveol <=> NADPH + 4-isopropylcyclohexenecarbaldehyde (rxn35880, EC 1.1.1.71)
- NAD + H+ + (+)-trans-Carveol <=> NADH + 4-isopropylcyclohexenecarbaldehyde (rxn35881, EC 1.1.1.71)
- NADP + H+ + Perillyl alcohol <=> NADPH + 4-isopropylcyclohexenecarbaldehyde (rxn35882, EC 1.1.1.71)
- NAD + H+ + Perillyl alcohol <=> NADH + 4-isopropylcyclohexenecarbaldehyde (rxn35883, EC 1.1.1.71)
- NADP + H+ + (-)-trans-Isopiperitenol <=> NADPH + 4-isopropylcyclohexenecarbaldehyde (rxn35884, EC 1.1.1.71)
- NAD + H+ + (-)-trans-Isopiperitenol <=> NADH + 4-isopropylcyclohexenecarbaldehyde (rxn35885, EC 1.1.1.71)
- NADP + (L)-alpha-Terpineol <=> NADPH + H+ + 4-isopropylcyclohexenecarbaldehyde (rxn35886, EC 1.1.1.71)
- NAD + (L)-alpha-Terpineol <=> NADH + H+ + 4-isopropylcyclohexenecarbaldehyde (rxn35887, EC 1.1.1.71)
- NADP + (+)-isomenthol <=> NADPH + 3 H+ + 4-isopropylcyclohexenecarbaldehyde (rxn35888, EC 1.1.1.71)
- NAD + (+)-isomenthol <=> NADH + 3 H+ + 4-isopropylcyclohexenecarbaldehyde (rxn35889, EC 1.1.1.71)
- NADP + (+)-neoisomenthol <=> NADPH + 3 H+ + 4-isopropylcyclohexenecarbaldehyde (rxn35890, EC 1.1.1.71)
- NAD + (+)-neoisomenthol <=> NADH + 3 H+ + 4-isopropylcyclohexenecarbaldehyde (rxn35891, EC 1.1.1.71)
- NADP + Fenchyl alcohol <=> NADPH + H+ + 4-isopropylcyclohexenecarbaldehyde (rxn35892, EC 1.1.1.71)
- NAD + Fenchyl alcohol <=> NADH + H+ + 4-isopropylcyclohexenecarbaldehyde (rxn35893, EC 1.1.1.71)
- NADP + Nerol => NADPH + H+ + 4-isopropylcyclohexenecarbaldehyde (rxn35894, EC 1.1.1.71)
- NAD + Nerol => NADH + H+ + 4-isopropylcyclohexenecarbaldehyde (rxn35895, EC 1.1.1.71)
- NADP + (-)-Citronellol => NADPH + 3 H+ + 4-isopropylcyclohexenecarbaldehyde (rxn35896, EC 1.1.1.71)
- NAD + (-)-Citronellol => NADH + 3 H+ + 4-isopropylcyclohexenecarbaldehyde (rxn35897, EC 1.1.1.71)
- NADP + H+ + hotrienol => NADPH + 4-isopropylcyclohexenecarbaldehyde (rxn35898, EC 1.1.1.71)
- NAD + H+ + hotrienol => NADH + 4-isopropylcyclohexenecarbaldehyde (rxn35899, EC 1.1.1.71)
- NADP + H+ + (-)-ipsdienol => NADPH + 4-isopropylcyclohexenecarbaldehyde (rxn35904, EC 1.1.1.71)
- NAD + H+ + (-)-ipsdienol => NADH + 4-isopropylcyclohexenecarbaldehyde (rxn35905, EC 1.1.1.71)
- NADP + H+ + (+)-ipsdienol => NADPH + 4-isopropylcyclohexenecarbaldehyde (rxn35906, EC 1.1.1.71)
- NAD + H+ + (+)-ipsdienol => NADH + 4-isopropylcyclohexenecarbaldehyde (rxn35907, EC 1.1.1.71)
- NADP + (-)-Linalool => NADPH + H+ + 4-isopropylcyclohexenecarbaldehyde (rxn35908, EC 1.1.1.71)
- NAD + (-)-Linalool => NADH + H+ + 4-isopropylcyclohexenecarbaldehyde (rxn35909, EC 1.1.1.71)
- NADP + (+)-Linalool => NADPH + H+ + 4-isopropylcyclohexenecarbaldehyde (rxn35910, EC 1.1.1.71)
- NAD + (+)-Linalool => NADH + H+ + 4-isopropylcyclohexenecarbaldehyde (rxn35911, EC 1.1.1.71)
- NADP + H+ + Neral => NADPH + 4-isopropylcyclohexenecarbaldehyde (rxn35912, EC 1.1.1.71)
- NAD + H+ + Neral => NADH + 4-isopropylcyclohexenecarbaldehyde (rxn35913, EC 1.1.1.71)
- NADP + Geraniol => NADPH + H+ + 4-isopropylcyclohexenecarbaldehyde (rxn35914, EC 1.1.1.71)
- NAD + Geraniol => NADH + H+ + 4-isopropylcyclohexenecarbaldehyde (rxn35915, EC 1.1.1.71)
- NADPH + Decanoate => H2O + NADP + 2 H+ + 4-isopropylcyclohexenecarbaldehyde (rxn36440, EC 1.2.1.5)
- NADH + Decanoate => H2O + NAD + 2 H+ + 4-isopropylcyclohexenecarbaldehyde (rxn36441, EC 1.2.1.5)
Consumed in:
- NADPH + H+ + 4-isopropylcyclohexenecarbaldehyde => NADP + d-Borneol (rxn35874, EC 1.1.1.71)
- NADH + H+ + 4-isopropylcyclohexenecarbaldehyde => NAD + d-Borneol (rxn35875, EC 1.1.1.71)
- NADPH + H+ + 4-isopropylcyclohexenecarbaldehyde => NADP + (-)-Borneol (rxn35878, EC 1.1.1.71)
- NADH + H+ + 4-isopropylcyclohexenecarbaldehyde => NAD + (-)-Borneol (rxn35879, EC 1.1.1.71)
- NADPH + 4-isopropylcyclohexenecarbaldehyde => NADP + H+ + (+)-cis-verbenol (rxn35900, EC 1.1.1.71)
- NADH + 4-isopropylcyclohexenecarbaldehyde => NAD + H+ + (+)-cis-verbenol (rxn35901, EC 1.1.1.71)
- NADPH + 4-isopropylcyclohexenecarbaldehyde => NADP + H+ + (+)-trans-verbenol (rxn35902, EC 1.1.1.71)
- NADH + 4-isopropylcyclohexenecarbaldehyde => NAD + H+ + (+)-trans-verbenol (rxn35903, EC 1.1.1.71)
- H2O + NADP + 4-isopropylcyclohexenecarbaldehyde <=> NADPH + 4 H+ + Perillic acid (rxn36428, EC 1.2.1.5)
- H2O + NAD + 4-isopropylcyclohexenecarbaldehyde <=> NADH + 4 H+ + Perillic acid (rxn36429, EC 1.2.1.5)